a 3-oxodocosanoyl-[acp domain within a fatty acid synthase] (cpd48492) in ModelSEED biochemistry

formula C36H66N3O10PR2S, charge 0; SMILES *[NH2+][C@@H](COP(=O)([O-])OCC(C)(C)[C@@H](O)C(=O)NCCC(=O)NCCSC(=O)CC(=O)CCCCCCCCCCCCCCCCCCC)C(*)=O

MetaCyc 3-oxo-docosanoyl-TYPE-I-FAS-ACPs

Formed in:
- H+ + Malonyl-CoA + an icosanoyl-[acp domain within a fatty acid synthase] <=> CoA + CO2 + a 3-oxodocosanoyl-[acp domain within a fatty acid synthase] (rxn57779)
- NADP + a (3R)-3-hydroxydocosanoyl-[acp domain within a fatty acid synthase] <=> NADPH + H+ + a 3-oxodocosanoyl-[acp domain within a fatty acid synthase] (rxn58065)